E3 ubiquitin ligase: MUL1 (mitochondrial E3 ubiquitin protein ligase 1)
Species: Homo sapiens
Database: UbiBrowser, known E3 ligase substrates
Description: E3 family: RING

Substrates (7):
- AKT1 (AKT serine/threonine kinase 1): Akt was found to directly interact with MULAN and to be ubiquitinated by MULAN in vitro and in vivo; PMID 22410793
- MUL1 (mitochondrial E3 ubiquitin protein ligase 1): PMID 22199232
- TP73 (tumor protein p73): Ubiquitination-dependent degradation of p73 by the mitochondrial E3 ubiquitin ligase Hades.; PMID 26435500
- ULK1 (unc-51 like autophagy activating kinase 1): Mitochondrial outer-membrane E3 ligase MUL1 ubiquitinates ULK1 and regulates selenite-induced mitophagy; PMID 26018823
- HSPA5 (heat shock protein family A (Hsp70) member 5): HSPA5 negatively regulates lysosomal activity through ubiquitination of MUL1 in head and neck cancer; PMID 29260979
- DNM1L (dynamin 1L): Furthermore, we show that DRP1 is a substrate for MAPL, providing a direct link between MAPL and the fission machinery; PMID 19407830
- TP53 (tumor protein p53): PMID 31235254
